tRNA (cytidine/uridine-2'-O-)-methyltransferase TrmJ (gene TRMJ, UniProt Q5PNG3, HMDBP12071); also called tRNA (cytidine(32)/uridine(32)-2'-O)-methyltransferase, tRNA Cm32/Um32 methyltransferase

Organism: Salmonella enterica subsp. enterica serovar Paratyphi A str. ATCC 9150
EC: 2.1.1.200
Specific function: Catalyzes the formation of 2'O-methylated cytidine (Cm32) or 2'O-methylated uridine (Um32) at position 32 in tRNA.
Domains: SpoU_methylase (PF00588)

Associated metabolites:
2'-O-Methyluridine; 2'-O-Methylcytidine

Gene Ontology:
Biological process: tRNA processing
Cellular component: cytoplasm
Molecular function: RNA methyltransferase activity; RNA binding

References:
PMID 15531882